Pentose phosphate pathway in Halorubrum lacusprofundi (strain ATCC 49239 / DSM 5036 / JCM 8891 / ACAM 34)

Class: Carbohydrate degradation

Sub-pathway: D-ribose 5-phosphate from D-ribulose 5-phosphate (non-oxidative stage)
Step 1 of 1: Ribose-5-phosphate isomerase A, gene rpiA (Hlac_2632), UniProt B9LU09, EC 5.3.1.6
  aldehydo-D-ribose 5-phosphate = D-ribulose 5-phosphate [RHEA:14657]
  Evidence for the pathway: by sequence model
